EC 3.2.1.62, glycosylceramidase (SABIO-RK enzyme)
Other names: glycosyl-N-acylsphingosine glycohydrolase; phlorizin hydrolase; phloretin-glucosidase; glycosyl ceramide glycosylhydrolase; cerebrosidase; phloridzin beta-glucosidase; lactase-phlorizin hydrolase; phloridzin glucosidase
Class: Hydrolases > Glycosidases > Hydrolysing O-glycosyl compounds

Reactions measured:
- H2O + Glycosyl-N-acylsphingosine <-> N-Acylsphingosine + Sugar
- H2O + Quercetin 4'-O-glucoside <-> D-Glucose + Quercetin
- H2O + Quercetin 3-O-glucoside <-> D-Glucose + Quercetin
- H2O + Genistein 7-O-glucoside <-> D-Glucose + Genistein
- H2O + Daidzin <-> D-Glucose + Daidzein